superpathway of branched chain amino acid biosynthesis

Organisms with evidence: Glycine max, Oryza sativa
Source: PlantCyc 17.0

Identifier: BRANCHED-CHAIN-AA-SYN-PWY
Pathway class: Proteinogenic Amino Acid Biosynthesis
Sub-pathways: L-isoleucine biosynthesis I (from threonine); L-valine biosynthesis; L-leucine biosynthesis

Steps:
[L-valine biosynthesis]
1. H+ + 2 pyruvate => (S)-2-acetolactate + CO2 (EC 2.2.1.6; ACETOLACTSYN-RXN)
   enzyme: acetolactate synthase [Arabidopsis thaliana], encoded by AT3G48560; evidence: PMID 7767237, 16594052. Note: Acetolactate synthase is the first common enzyme in the biosynthetic pathways of branched-chain amino acids leucine, isoleucine and valine. It is feedback inhibited by the end products leucine, isoleucine and valine. The enzyme is also the target of three classes of herbicides. Point mutations of the enzyme have been isolated and the plants were shown to be herbicide resistant. The sequence of the enzyme is highly conserved in bacteria, yeast and higher plants. The Arabidopsis protein sequence has a chloroplast transit peptide.
2. (S)-2-acetolactate + NADPH + H+ => (2R)-2,3-dihydroxy-3-methylbutanoate + NADP+ (EC 1.1.1.86; ACETOLACTREDUCTOISOM-RXN)
   no enzyme is linked to this step in the database
3. (2R)-2,3-dihydroxy-3-methylbutanoate => 3-methyl-2-oxobutanoate + H2O (EC 4.2.1.9; DIHYDROXYISOVALDEHYDRAT-RXN)
   no enzyme is linked to this step in the database
4. L-glutamate + 3-methyl-2-oxobutanoate <=> L-valine + 2-oxoglutarate (EC 2.6.1.42; BRANCHED-CHAINAMINOTRANSFERVAL-RXN)
   enzyme: branched-chain-amino-acid transaminase [Arabidopsis thaliana], encoded by Atbact-5 (AT5G65780); located in chloroplast; evidence: PMID 12068099. Note: Atbcat-2 (AT1G10070), Atbcat-3 (AT3G49680) and Atbcat-5 (AT5G65780) each encodes a chloroplast branched-chain amino acid aminotransferase. They can complement the yeast leu/iso-leu/val auxotrophy mutant. The location of the enzymes in chloroplast suggested their roles in branched-chain amino acid biosynthesis.
   enzyme: branched-chain amino acid aminotransferase [Arabidopsis thaliana], encoded by Atbcat-2 (AT1G10070); located in chloroplast; evidence: PMID 12068099. Note: Atbcat-2 (AT1G10070), Atbcat-3 (AT3G49680) and Atbcat-5 (AT5G65780) each encodes a chloroplast branched-chain amino acid aminotransferase. They can complement the yeast leu/iso-leu/val auxotrophy mutant. The location of the enzymes in chloroplast suggested their roles in branched-chain amino acid biosynthesis.
   enzyme: branched chain amino acid transaminase [Hordeum vulgare], gene not recorded; inhibited by (3S)-3-methyl-2-oxopentanoate, 4-methyl-2-oxopentanoate, 3-methyl-2-oxobutanoate
   enzyme: branched-chain amino acid aminotransferase [Arabidopsis thaliana], encoded by Atbcat-3 (AT3G49680); located in chloroplast; evidence: PMID 18162591, 12068099. Note: Atbcat-2 (AT1G10070), Atbcat-3 (AT3G49680) and Atbcat-5 (AT5G65780) each encodes a chloroplast branched-chain amino acid aminotransferase. They can complement the yeast leu/iso-leu/val auxotrophy mutant. The location of the enzymes in chloroplast suggested their roles in branched-chain amino acid biosynthesis.
   enzyme: branched-chain amino acid aminotransferase [Arabidopsis thaliana], encoded by Atbcat-1 (AT1G10060); located in mitochondrion; evidence: PMID 15821880, 12068099. Note: Atbcat-1 (AT1G10060) encodes a mitochondrial branched-chain amino acid aminotransferase. It can complement the yeast leu/iso-leu/val auxotrophy mutant. The location of the enzyme in mitochondria suggested its role in branched-chain amino acid degradation. In-vitro assay of purified recombinant Atbcat-1 indicated the enzyme is capable degrade all three branched-chain amino acids. It has highest substrate affinity towards isoleucine, followed by leucine then valine.
[L-leucine biosynthesis]
5. acetyl-CoA + 3-methyl-2-oxobutanoate + H2O => (2S)-2-isopropylmalate + coenzyme A + H+ (EC 2.3.3.13; 2-ISOPROPYLMALATESYN-RXN)
   enzyme: 2-isopropylmalate synthase [Arabidopsis thaliana], gene not recorded; evidence: PMID 12432038, 17189332. Note: 2-isopropylmalate synthase is the first committed enzyme in leucine biosynthesis. It is the branch point of leucine biosynthesis and the other two branched chain amino acid biosynthesis. The enzyme is feedback inhibited by the end product leucine. The Arabidopsis genome contains four highly homologous genes coding for 2-isopropylmalate synthase. Two of them, IMS2 (AT5G23020) and IMS3 (AT5G23010) have been shown to functionally complement an E. coli mutant strain of 2-isopropylmalate synthase. IMS1 (AT1G74040), IMS2 and IMS3 have overlapping yet distinct expression patterns. IMS1 is expressed at low levels in roots, leaves, stems and flowers. IMS2 is expressed at high levels in roots, leaves and stems, but low levels in flowers. IMS3 is also expressed at high levels in roots, leaves and stems but is absent in flowers. The enzymes have not been purified or biochemically characterized. The cDNA encoding for 2-isopropylmalate synthase (IPMS2) was identified in Arabidopsis thaliana. The molecular function of catalyzing the aldol-type condensation of acetyl-coenzyme A (CoA) and 2-oxoisovalerate yielding isopropylmalate was confirmed by recombinant expression and characterization of the protein in E. coli. In addition IMPS2 was shown to rescue a 2-isoprpylmalate synthase deficient E. coli mutant. Amino acid profiling in a T-DNA knockout insertion mutant of IPMS1 showed no changes in soluble amino acid contents. The analysis of the knockout mutant demonstrated that leucine biosynthesis was not significantly affected indicating that the two known 2-isopropylmalate synthases (IPMS1 and IPMS2) efficiently compensate for each other. Although very similar in function to the second 2-isopropylmalate synthase present in Arabidopsis, i.e. IPMS1 (At1g18500), IPMS2 differs from that enzyme with regard to Km values for acetyl-CoA and the quarternary structure of the functional protein (tetramer vs dimer). IPMS2 was also shown to catalyze the condensation of acetyl-CoA and 4-methylthio-2-oxobutyrate (methylthioalkylmalate synthase or MAM activity), a reaction involved in the side chain elongation of glucosinolates, however the low conversion rate was discussed as being irrelevant for in vivo processes.
   enzyme: 2-isopropylmalate synthase [Arabidopsis thaliana], gene not recorded; evidence: PMID 17189332. Note: The cDNA encoding for 2-isopropylmalate synthase (IPMS1) was identified in Arabidopsis thaliana. The molecular function of catalyzing the aldol-type condensation of acetyl-coenzyme A (CoA) and 2-oxoisovalerate yielding isopropylmalate was confirmed by recombinant expression and characterization of the protein in E. coli. Amino acid profiling in a T-DNA knockout insertion mutant of IPMS1 showed an increase in valine content. However, leucine biosynthesis was not significantly affected indicating that the two known 2-isopropylmalate synthases (IPMS1 and IPMS2) in Arabidopsis efficiently compensate for each other. Although very similar in function to the second 2-isopropylmalate synthase present in Arabidopsis, i.e. IPMS2 (At1g74040), IPMS1 differs from that enzyme with regard to Km values for acetyl-CoA and the quarternary structure of the functional protein (dimer vs tetramer). IPMS1 was also shown to catalyze the condensation of acetyl-CoA and 4-methylthio-2-oxobutyrate (methylthioalkylmalate synthase or MAM activity), a reaction involved in the side chain elongation of glucosinolates, however the low conversion rate was discussed as being irrelevant for in vivo processes.
6. (2S)-2-isopropylmalate <=> 2-isopropylmaleate + H2O (EC 4.2.1.33; 3-ISOPROPYLMALISOM-RXN)
   enzyme: isopropylmalate isomerase [Arabidopsis thaliana], encoded by AT4G13430
7. 2-isopropylmaleate + H2O <=> (2R,3S)-3-isopropylmalate (EC 4.2.1.33; RXN-8991)
   enzyme: isopropylmalate isomerase [Arabidopsis thaliana], encoded by AT4G13430
8. (2R,3S)-3-isopropylmalate + NAD+ => (2S)-2-isopropyl-3-oxosuccinate + NADH + H+ (EC 1.1.1.85; 3-ISOPROPYLMALDEHYDROG-RXN)
   enzyme: 3-isopropylmalate dehydrogenase [Arabidopsis thaliana], encoded by AtIMD3 (AT1G31180), AtIMD2 (AT1G80560), AtIMD1 (AT5G14200); evidence: PMID 15849421. Note: The Arabidopsis genome has three isopropylmalate dehydrogenase genes. All three were shown to functionally complement a yeast leu2 mutant, suggesting they are functional isopropylmalate dehydrogenase genes. All three protein sequences have a plastid target signal. The three genes have overlapping yet distinct expression patterns. AtIMD1 (AT5G14200) is highly expressed in roots and cauline leaves, AtIMD2 (At1G80560) is modestly expressed in roots, cauline leaves and flowers, whereas AtIMD3 (At1G31180) is highly expressed in flowers.
9. H+ + (2S)-2-isopropyl-3-oxosuccinate => 4-methyl-2-oxopentanoate + CO2 (RXN-7800; spontaneous)
10. L-glutamate + 4-methyl-2-oxopentanoate <=> L-leucine + 2-oxoglutarate (EC 2.6.1.6, 2.6.1.42; BRANCHED-CHAINAMINOTRANSFERLEU-RXN)
   enzyme: branched-chain-amino-acid transaminase [Arabidopsis thaliana], encoded by Atbact-5 (AT5G65780); located in chloroplast; evidence: PMID 12068099. Note: Atbcat-2 (AT1G10070), Atbcat-3 (AT3G49680) and Atbcat-5 (AT5G65780) each encodes a chloroplast branched-chain amino acid aminotransferase. They can complement the yeast leu/iso-leu/val auxotrophy mutant. The location of the enzymes in chloroplast suggested their roles in branched-chain amino acid biosynthesis.
   enzyme: branched-chain amino acid aminotransferase [Arabidopsis thaliana], encoded by Atbcat-2 (AT1G10070); located in chloroplast; evidence: PMID 12068099. Note: Atbcat-2 (AT1G10070), Atbcat-3 (AT3G49680) and Atbcat-5 (AT5G65780) each encodes a chloroplast branched-chain amino acid aminotransferase. They can complement the yeast leu/iso-leu/val auxotrophy mutant. The location of the enzymes in chloroplast suggested their roles in branched-chain amino acid biosynthesis.
   enzyme: L-leucine:2-oxoglutarate aminotransferase [Arabidopsis thaliana], encoded by TAA1 (AT1G70560); evidence: PMID 18394996, 18394997. Note: The TAA1 protein is involved in the formation of indole-3-pyruvate, a precursor to indole-3-acetate (IAA), a biologically important auxin that acts as a phytohormone in many plant species [PMID 18394996, 18394997, 15749753]. In vitro assays reveal that this pyridoxal 5'-phosphate (PLP)-dependent aminotransferase can act on a number of different L-amino acids, including L-phenylalaine, L-tyrosine, L-leucine, L-alanine, L-methionine, and L-glutamine using either pyruvate or 2-oxoglutarate as a cosubstrate. However, enzymatic assays, in silico docking experiments, and mutant phenotypic analyses all suggest that L-tryptophan is the in vivo substrate for this enzyme [PMID 18394996, 18394997]. TAA1 has a Km of 0.29 mM and a Vmax of 12.9 μM/min when tested with L-tryptophan and pyruvate. It is unclear whether pyruvate or 2-oxoglutarate is the more biologically relevant cosubstrate for this enzyme. The gene encoding this protein was identified in screens for shade avoidance mutants and mutants with a weak ethylene insensitivity suggesting that the auxin synthesized through a TAA1-mediated pathway is particularly important for the responses to specific environmental and hormonal stimuli. In addition, normal developmental processes, such as embryogenesis, that require proper auxin levels, are disrupted when TAA1 and one or more of its closely related family members (i.e. TAR1 and TAR2) are knocked-out in Arabidopsis plants. This enzyme activity appears to be widely distributed in the plant kingdom, based on the ability of enzymatic extracts from 30 different species distributed among 16 families, to catalyze the formation of IPA in a transaminase reaction. Three species of algae also have this activity.
   enzyme: branched-chain amino acid aminotransferase [Arabidopsis thaliana], encoded by Atbcat-3 (AT3G49680); located in chloroplast; evidence: PMID 18162591, 12068099. Note: Atbcat-2 (AT1G10070), Atbcat-3 (AT3G49680) and Atbcat-5 (AT5G65780) each encodes a chloroplast branched-chain amino acid aminotransferase. They can complement the yeast leu/iso-leu/val auxotrophy mutant. The location of the enzymes in chloroplast suggested their roles in branched-chain amino acid biosynthesis.
   enzyme: branched-chain amino acid aminotransferase [Arabidopsis thaliana], encoded by Atbcat-1 (AT1G10060); located in mitochondrion; evidence: PMID 15821880, 12068099. Note: Atbcat-1 (AT1G10060) encodes a mitochondrial branched-chain amino acid aminotransferase. It can complement the yeast leu/iso-leu/val auxotrophy mutant. The location of the enzyme in mitochondria suggested its role in branched-chain amino acid degradation. In-vitro assay of purified recombinant Atbcat-1 indicated the enzyme is capable degrade all three branched-chain amino acids. It has highest substrate affinity towards isoleucine, followed by leucine then valine.
[L-isoleucine biosynthesis I (from threonine)]
11. L-threonine => (Z)-2-aminobutenoate + H2O (RXN-15122)
   no enzyme is linked to this step in the database
12. (Z)-2-aminobutenoate => 2-iminobutanoate (RXN-15121; spontaneous)
13. 2-iminobutanoate + H2O => 2-oxobutanoate + ammonium (EC 3.5.99.10; RXN-15123; spontaneous)
   follows step 11
14. H+ + pyruvate + 2-oxobutanoate => (S)-2-aceto-2-hydroxybutanoate + CO2 (EC 2.2.1.6; ACETOOHBUTSYN-RXN)
   enzyme: acetolactate synthase [Arabidopsis thaliana], encoded by AT3G48560; evidence: PMID 7767237, 16594052. Note: Acetolactate synthase is the first common enzyme in the biosynthetic pathways of branched-chain amino acids leucine, isoleucine and valine. It is feedback inhibited by the end products leucine, isoleucine and valine. The enzyme is also the target of three classes of herbicides. Point mutations of the enzyme have been isolated and the plants were shown to be herbicide resistant. The sequence of the enzyme is highly conserved in bacteria, yeast and higher plants. The Arabidopsis protein sequence has a chloroplast transit peptide.
   follows step 11
15. H+ + (S)-2-aceto-2-hydroxybutanoate + NADPH => (R)-2,3-dihydroxy-3-methylpentanoate + NADP+ (EC 1.1.1.86; ACETOOHBUTREDUCTOISOM-RXN)
   no enzyme is linked to this step in the database
16. (R)-2,3-dihydroxy-3-methylpentanoate => (3S)-3-methyl-2-oxopentanoate + H2O (EC 4.2.1.9; DIHYDROXYMETVALDEHYDRAT-RXN)
   no enzyme is linked to this step in the database
17. L-glutamate + (3S)-3-methyl-2-oxopentanoate <=> L-isoleucine + 2-oxoglutarate (EC 2.6.1.42; BRANCHED-CHAINAMINOTRANSFERILEU-RXN)
   enzyme: branched-chain-amino-acid transaminase [Arabidopsis thaliana], encoded by Atbact-5 (AT5G65780); located in chloroplast; evidence: PMID 12068099. Note: Atbcat-2 (AT1G10070), Atbcat-3 (AT3G49680) and Atbcat-5 (AT5G65780) each encodes a chloroplast branched-chain amino acid aminotransferase. They can complement the yeast leu/iso-leu/val auxotrophy mutant. The location of the enzymes in chloroplast suggested their roles in branched-chain amino acid biosynthesis.
   enzyme: branched-chain amino acid aminotransferase [Arabidopsis thaliana], encoded by Atbcat-2 (AT1G10070); located in chloroplast; evidence: PMID 12068099. Note: Atbcat-2 (AT1G10070), Atbcat-3 (AT3G49680) and Atbcat-5 (AT5G65780) each encodes a chloroplast branched-chain amino acid aminotransferase. They can complement the yeast leu/iso-leu/val auxotrophy mutant. The location of the enzymes in chloroplast suggested their roles in branched-chain amino acid biosynthesis.
   enzyme: branched-chain amino acid aminotransferase [Arabidopsis thaliana], encoded by Atbcat-3 (AT3G49680); located in chloroplast; evidence: PMID 18162591, 12068099. Note: Atbcat-2 (AT1G10070), Atbcat-3 (AT3G49680) and Atbcat-5 (AT5G65780) each encodes a chloroplast branched-chain amino acid aminotransferase. They can complement the yeast leu/iso-leu/val auxotrophy mutant. The location of the enzymes in chloroplast suggested their roles in branched-chain amino acid biosynthesis.
   enzyme: branched-chain amino acid aminotransferase [Arabidopsis thaliana], encoded by Atbcat-1 (AT1G10060); located in mitochondrion; evidence: PMID 15821880, 12068099. Note: Atbcat-1 (AT1G10060) encodes a mitochondrial branched-chain amino acid aminotransferase. It can complement the yeast leu/iso-leu/val auxotrophy mutant. The location of the enzyme in mitochondria suggested its role in branched-chain amino acid degradation. In-vitro assay of purified recombinant Atbcat-1 indicated the enzyme is capable degrade all three branched-chain amino acids. It has highest substrate affinity towards isoleucine, followed by leucine then valine.

Genes (10): AT3G48560, Atbact-5, Atbcat-2, Atbcat-3, Atbcat-1, AT4G13430, AtIMD3, AtIMD2, AtIMD1, TAA1
